Reaction: bromide:hydrogen-peroxide oxidoreductase
KEGG reaction R09505

Equation
Alkane + Hydrobromic acid + Hydrogen peroxide <=> RBr + 2 H2O

Compounds
* H2O (C00001, H2O)
* Hydrogen peroxide (C00027, H2O2)
* RBr (C00720, BrR)
* Alkane (C01371, HR)
* Hydrobromic acid (C13645, HBr)

Substrate-product pairs
* RBr / Alkane (RC02324)

Enzymes
* bromide peroxidase (EC 1.11.1.18)
